Met metabolism in animals
Methionine metabolism, functions, and application in swine. Mengliao Wan, et al. Anim Nutr. 2025 Sep;22(NA). PMC12395089, F1

Pathway of Met metabolism in animals. Briefly, Met is enzymatically metabolized to SAM, a key methyl donor for polyamine/creatine synthesis, and Hcy. Hcy undergoes either: 1) transsulfuration to Cys for GSH and Tau production, or 2) remethylation to Met via 5-methyltetrahydrofolate or betaine-derived methyl groups. AHCY = S-adenosyl-homocysteine hydrolase; BHMT = betaine: homocysteine methyltransferase; CBS = cystathionine-β-synthase; Cys = cysteine; GSH = glutathione; Hcy = homocysteine; MAT2A = methionine adenosyltransferase 2A; Met = methionine; MS = methionine synthase; MTs = methyltransferases; SAH = S-adenosylhomocysteine; SAM = S-adenosylmethionine; Tau = taurine

Possible Homo sapiens genes, matched automatically to the figure's text: MAT2A, BHMT, CBS, HEY, AHCY
